SAM regulon
Clostridium perfringens ATCC 13124, RegPrecise 3

Biological process: Methionine biosynthesis
Effector: S-adenosylmethionine
Regulator family: RF00162
Regulog: SAM - Clostridiaceae
Regulator type: RNA regulatory element
Size: 2 genes in 2 operons
Method: comparative genomics reconstruction; positions are relative to the first gene's start codon

Regulated operons:
Operon metK
  Element: ACTCTTATCCAGAGA... at -355 (score 92.5)
  metK (CPF_2435): S-adenosylmethionine synthetase (EC 2.5.1.6)
Operon metT
  Element: ATCTTATCAAGAGAG... at -264 (score 67.5)
  metT (CPF_2617): Methionine transporter MetT
